Predicted human protein complexes, hu.MAP 2.0, confidence level 3 of 5 (1 is the highest)

Complex 06167: PGLYRP3, DHTKD1
Complex 06170: ZSCAN26, TRIM11
Complex 06173: SLC25A31, LRRCC1
Complex 06185: DDX3Y, DDX3X
Complex 06214: ITGB3BP, CENPT, CENPO, CENPP, CENPU, CENPQ
Complex 06225: NCKAP1, WASF1, WASF2, ABI1
Complex 06235: CC2D1A, SFN
Complex 06237: TBC1D15, TBC1D17, GRAMD4
Complex 06238: SDCCAG8, IKBKG, IKBKB, CHUK
Complex 06245: TNRC6A, AGO3
Complex 06250: GSPT2, GSPT1, ETF1
Complex 06251: ALDH1B1, ME1, GAA
Complex 06256: CCDC198, COBL, GC, POTEKP
Complex 06262: ZC3H18, NCBP2, PRP4K
Complex 06264: LRRC8D, LRRC8C, LRRC8B
Complex 06265: ZC3H11A, ALYREF, THOC1
Complex 06280: SART3, PRPF4, SNU13, PRPF3, TUT1, LSM4
Complex 06298: MAB21L1, PKNOX1, MEIS2, MEIS1, PBX3, PBX4, PBX1, PBX2
Complex 06299: SMARCC2, SMARCA2, SMARCD3, SMARCB1, SMARCD2, SMARCE1, SMARCC1, SMARCD1, SMARCA4, ACTL6A, SS18L1, ARID1A, ARID1B, PBRM1, ARID2, BCL7B, BCL7C, BICRA, BCL7A, DPF3, BRD9, SS18, BRD7, DPF1, DPF2
Complex 06302: CCDC40, TRAF5
Complex 06306: TMEM25, CES3
Complex 06322: GOLPH3L, DCUN1D5, PNKD
Complex 06333: C19orf25, KNTC1, RINT1, ZW10
Complex 06336: TRIM45, AARSD1, MGME1
Complex 06343: RAB3IL1, PPFIA3, RAB3IP
Complex 06344: HMGB1, SP100, HMGB1P1
Complex 06347: EBNA1BP2, HP1BP3, GTPBP4, BRIX1, FTSJ3, SURF6, RBM28, NOP56, RPF2, DKC1, NIFK, NSA2, NIP7, RRS1, LLPH
Complex 06364: ENO2, DPP3
Complex 06366: C1orf50, AHCY, RPE
Complex 06388: C6orf226, ACAA1
Complex 06392: ATG16L1, ATG3, ATG5
Complex 06399: HNRNPR, DDX17, FUS, ZFR
Complex 06442: COMMD10, DENND10, VPS26C, CCDC22, CCDC93, COMMD4, COMMD1, COMMD6, VPS35L, COMMD5, COMMD9, COMMD2, COMMD8, COMMD7, COMMD3
Complex 06448: TUBGCP4, TUBGCP6, TUBGCP2, TUBGCP3, TUBGCP5, MZT2A, MZT2B, TUBG1, MZT1, NME7
Complex 06453: ARHGEF12, TRMT61A, TRMT6
Complex 06461: RAB11FIP2, RAB11FIP5, RAB11FIP1, RAB11B, RAB11A, RAB25
Complex 06478: NFKBIL1, ZRANB2
Complex 06482: GADD45GIP1, MRPS18A, MRPL19, MRPL57, MRPL20, MRPL27, MRPL48, MRPL51, MRPL28, MRPL34, MRPL17, MRPL38, MRPL44, MRPL23, MRPL50, MRPL16, MRPL42, MRPL55, MRPL12, MRPL22, MRPL47, MRPL39, MRPL30, MRPL33, MRPL10, MRPL41, MRPL18, MRPL32, MRPL21, MRPL24, MRPL15, MRPL37, MRPL13, MRPL14, MRPL43, MRPL52, MRPL49, MRPL53, MRPL35, MRPL40, MRPS30, MRPL58, MRPL46, MRPL2, MRPL1, MRPL9, MRPL4, MRPL3
Complex 06490: SRP68, SRP54
Complex 06497: NOP16, RPL7